Organism: Alcanivorax borkumensis (strain ATCC 700651 / DSM 11573 / NCIMB 13689 / SK2)

Sub-pathway: pyridoxine 5'-phosphate from D-erythrose 4-phosphate
Step 2 of 5: Erythronate-4-phosphate dehydrogenase, gene pdxB (ABO_1177), UniProt Q0VQC3, EC 1.1.1.290
  4-phospho-D-erythronate + NAD(+) = (R)-3-hydroxy-2-oxo-4-phosphooxybutanoate + NADH + H(+) [RHEA:18829]
  Location: Cytoplasm
  Evidence for the pathway: by sequence model
Step 5 of 5: Pyridoxine 5'-phosphate synthase, gene pdxJ (ABO_1628), UniProt Q0VP22, EC 2.6.99.2
  3-amino-2-oxopropyl phosphate + 1-deoxy-D-xylulose 5-phosphate = pyridoxine 5'-phosphate + phosphate + 2 H2O + H(+) [RHEA:15265]
  Location: Cytoplasm
  Evidence for the pathway: by sequence model

Pathway: pyridoxine 5'-phosphate biosynthesis (cofactor biosynthesis) in Alcanivorax borkumensis (strain ATCC 700651 / DSM 11573 / NCIMB 13689 / SK2).
